References for The TBC1 Domain (TBC1) Family (TC 8.A.87)
========================================================

Baus, D., K. Heermeier, M. De Hoop, C. Metz-Weidmann, J. Gassenhuber, W. Dittrich, S. Welte, and N. Tennagels. (2008). Identification of a novel AS160 splice variant that regulates GLUT4 translocation and glucose-uptake in rat muscle cells. Cell Signal 20: 2237-2246.
Cartee, G.D. (2015). Roles of TBC1D1 and TBC1D4 in insulin- and exercise-stimulated glucose transport of skeletal muscle. Diabetologia 58: 19-30.
Chen, Y., Y. Wang, J. Zhang, Y. Deng, L. Jiang, E. Song, X.S. Wu, J.A. Hammer, T. Xu, and J. Lippincott-Schwartz. (2012). Rab10 and myosin-Va mediate insulin-stimulated GLUT4 storage vesicle translocation in adipocytes. J. Cell Biol. 198: 545-560.
Giepmans, B.N. (2006). Role of connexin43-interacting proteins at gap junctions. Adv Cardiol 42: 41-56.
Harbour, M.E., S.Y. Breusegem, R. Antrobus, C. Freeman, E. Reid, and M.N. Seaman. (2010). The cargo-selective retromer complex is a recruiting hub for protein complexes that regulate endosomal tubule dynamics. J Cell Sci 123: 3703-3717.
Janssens, D.H., H. Komori, D. Grbac, K. Chen, C.T. Koe, H. Wang, and C.Y. Lee. (2014). Earmuff restricts progenitor cell potential by attenuating the competence to respond to self-renewal factors. Development 141: 1036-1046.
Kvainickas, A., H. Nägele, W. Qi, L. Dokládal, A. Jimenez-Orgaz, L. Stehl, D. Gangurde, Q. Zhao, Z. Hu, J. Dengjel, C. De Virgilio, R. Baumeister, and F. Steinberg. (2019). Retromer and TBC1D5 maintain late endosomal RAB7 domains to enable amino acid-induced mTORC1 signaling. J. Cell Biol. [Epub: Ahead of Print]
Li, X., R. Chen, and S. Zhu. (2017). bHLH-O proteins balance the self-renewal and differentiation of Drosophila neural stem cells by regulating Earmuff expression. Dev Biol 431: 239-251.
Medina-Yáñez, I., G.H. Olivares, F. Vega-Macaya, M. Mlodzik, and P. Olguín. (2020). Phosphatidic acid increases Notch signalling by affecting Sanpodo trafficking during Drosophila sensory organ development. Sci Rep 10: 21731.
Mîinea, C.P., H. Sano, S. Kane, E. Sano, M. Fukuda, J. Peränen, W.S. Lane, and G.E. Lienhard. (2005). AS160, the Akt substrate regulating GLUT4 translocation, has a functional Rab GTPase-activating protein domain. Biochem. J. 391: 87-93.
Mikłosz, A., B. Łukaszuk, M. Żendzian-Piotrowska, K. Kurek, and A. Chabowski. (2016). The Effects of AS160 Modulation on Fatty Acid Transporters Expression and Lipid Profile in L6 Myotubes. Cell Physiol Biochem 38: 267-282.
Nakanishi, T., T. Nishida, T. Shimo, K. Kobayashi, T. Kubo, T. Tamatani, K. Tezuka, and M. Takigawa. (2000). Effects of CTGF/Hcs24, a product of a hypertrophic chondrocyte-specific gene, on the proliferation and differentiation of chondrocytes in culture. Endocrinology 141: 264-273.
Popovic, D. and I. Dikic. (2014). TBC1D5 and the AP2 complex regulate ATG9 trafficking and initiation of autophagy. EMBO Rep 15: 392-401.
Popovic, D., M. Akutsu, I. Novak, J.W. Harper, C. Behrends, and I. Dikic. (2012). Rab GTPase-activating proteins in autophagy: regulation of endocytic and autophagy pathways by direct binding to human ATG8 modifiers. Mol. Cell Biol. 32: 1733-1744.
Seaman, M.N., M.E. Harbour, D. Tattersall, E. Read, and N. Bright. (2009). Membrane recruitment of the cargo-selective retromer subcomplex is catalysed by the small GTPase Rab7 and inhibited by the Rab-GAP TBC1D5. J Cell Sci 122: 2371-2382.
Uemura, T., S. Shepherd, L. Ackerman, L.Y. Jan, and Y.N. Jan. (1989). numb, a gene required in determination of cell fate during sensory organ formation in Drosophila embryos. Cell 58: 349-360.
Xiao, P., Y. Zhu, H. Xu, J. Li, A. Tao, H. Wang, D. Cheng, X. Dou, and L. Guo. (2024). CTGF regulates mineralization in human mature chondrocyte by controlling Pit-1 and modulating ANK via the BMP/Smad signalling. Cytokine 174: 156460.
Zheng, X. and G.D. Cartee. (2016). Insulin-induced Effects on the Subcellular Localization of AKT1, AKT2 and AS160 in Rat Skeletal Muscle. Sci Rep 6: 39230.